EC 3.1.1.74: cutinase (BRENDA) (part 8 of 10)
Reaction: cutin + H2O = 2 cutin monomers

Protein in Thermothelomyces thermophilus: MYCTH_2110987 (G2QH51) [Yang 2018]
Substrates and products in Thermothelomyces thermophilus: 4-nitrophenyl butanoate + H2O -> 4-nitrophenol + butanoate [Yang 2018]; 4-nitrophenyl pentanoate + H2O -> 4-nitrophenol + pentanoate (53% of the activity with 4-nitrophenyl butanoate) [Yang 2018]; 4-nitrophenyl propionate + H2O -> 4-nitrophenol + propionate (35% of the activity with 4-nitrophenyl butanoate) [Yang 2018]; cutin + H2O -> ? [Yang 2018]; poly(caprolactone) + H2O -> ? [Yang 2018]; polyvinyl acetate + H2O -> ? (substrate used in papermaking and in synthetic toner or ink) [Yang 2018]
Inhibitors (-) in Thermothelomyces thermophilus: Cu2+ (1 mM, 82% residual activity) [Yang 2018]; Ni2+ (1 mM, 74% residual activity) [Yang 2018]; SDS (1 mM, 16% residual activity) [Yang 2018]
KM in Thermothelomyces thermophilus: 1.41 mM for 4-nitrophenyl propionate (pH 8.5, 30°C) [Yang 2018]; 1.61 mM for 4-nitrophenyl pentanoate (pH 8.5, 30°C) [Yang 2018]; 2.34 mM for 4-nitrophenyl butanoate (pH 8.5, 30°C) [Yang 2018]
Subunits in Thermothelomyces thermophilus: x * 23400, calculated from sequence, x * 23400, SDS-PAGE [Yang 2018]
pH optimum in Thermothelomyces thermophilus: 8.5 [Yang 2018]
pH range in Thermothelomyces thermophilus: 3-11 (more than 60% of maximum activity) [Yang 2018]
Temperature optimum in Thermothelomyces thermophilus: 30 °C [Yang 2018]
Temperature range in Thermothelomyces thermophilus: 25-30 °C (more than 60% of maximum activity) [Yang 2018]
Thermal stability in Thermothelomyces thermophilus: 25 °C (1.5 h, 80% residual activity) [Yang 2018]
Cloning in Thermothelomyces thermophilus: expression in Pichia pastoris [Yang 2018]
Application in Thermothelomyces thermophilus: degradation (enzyme shows an ink removal efficiency of 78.4% on laser-printed paper and 81.3% on newspaper at 30°C) [Yang 2018]
Names used in Thermothelomyces thermophilus: MYCTH_2110987 [Yang 2018]

Protein in Fusarium sambucinum: culmorum [Soliday 1976]; var. culmorum; var. sambucinum [Chen 2013]
Natural substrates and products in Fusarium sambucinum: cutin + H2O -> cutin monomers [Chen 2013]; cutinases are capable of catalyzing esterification and transesterification [Chen 2013]
Substrates and products in Fusarium sambucinum: cutin + H2O -> ? [Soliday 1976]; no hydrolysis of p-nitrophenyl palmitate [Soliday 1976]; p-nitrophenylbutanoate + H2O -> p-nitrophenol + butanoate [Soliday 1976]
Inhibitors (-) in Fusarium sambucinum: diisopropyl fluorophosphate (0.025 mM, complete inhibition) [Soliday 1976]; paraoxon (0.1 mM, complete inhibition) [Soliday 1976]
Function in Fusarium sambucinum: evolution (cutinases are serine hydrolases that belong to the alpha/beta-hydrolase superfamily, which is divided into 2 eukaryotic and one prokaryotic subgroup, phylogenetic tree, overview. They possess a classical Ser-His-Asp catalytic triad, in which the catalytic serine is exposed to solvent. Because cutinases lack the hydrophobic lid that covers the active site serine in true lipases, the cutinase active site is large enough to accommodate the high-molecular-weight substrate cutin, and some of them can also hydrolyse high-molecular-weight synthetic polyesters) [Chen 2013]; malfunction (specific inhibition of the enzyme blocks infectivity in several pathogen/host systems) [Chen 2013]; the enzyme possesses a classical Ser-His-Asp catalytic triad, in which the catalytic serine is exposed to solvent [Chen 2013]; physiological function (role of cutinase in the infection of plants by fungi. Fungal spores landing on the plant cuticle respond to cutin monomers by expressing cutinase) [Chen 2013]
Localisation in Fusarium sambucinum: extracellular [Soliday 1976, Chen 2013]
Source tissue in Fusarium sambucinum: culture medium [Soliday 1976]
Subunits in Fusarium sambucinum: x * 24300, SDS-PAGE [Soliday 1976]
Molecular weight in Fusarium sambucinum: 24300 Da (x * 24300, SDS-PAGE) [Soliday 1976]
pH optimum in Fusarium sambucinum: 10 [Soliday 1976]
pH range in Fusarium sambucinum: 8-11 (pH 8.0: about 40% of maximal activity, pH 11.0: about 75% of maximal activity) [Soliday 1976]
Names used in Fusarium sambucinum: cutinase 1 [Chen 2013]

Protein in Arabidopsis thaliana: At4g30140 (Q9SZW7) [Takahashi 2010]
Substrates and products in Arabidopsis thaliana: 4-nitrophenyl butyrate + H2O -> 4-nitrophenol + butyrate [Takahashi 2010]
Specific activity in Arabidopsis thaliana: 45 µmol/min/mg (at 30°C) [Takahashi 2010]
Function in Arabidopsis thaliana: physiological function (CDEF1 is a plant cutinase, recombinant CDEF1 protein has esterase activity. Ectopic expression of CDEF1 driven by the 35S promoter causes fusion of organs, including leaves, stems and flowers, and increased surface permeability. CDEF1 is involved in the penetration of the stigma by pollen tubes. CDEF1 degrades cell wall components to facilitate the emergence of the lateral roots) [Takahashi 2010]
Expression in Arabidopsis thaliana: down-regulated (CDEF1 gene is not expressed in leaves of wild-type plants. Is expressed at low levels in roots) [Takahashi 2010]; up-regulated (CDEF1 gene is expressed in leaves of transgenic 35S::CDEF1 plants. CDEF1 gene is highly expressed in mature pollen) [Takahashi 2010]
Source tissue in Arabidopsis thaliana: leaf (CDEF1 is secreted to the extracellular space in leaves) [Takahashi 2010]; pollen (in mature pollen grains within non-dehiscent anthers) [Takahashi 2010]; pollen tube (pollen tubes that are germinating on the stigma) [Takahashi 2010]; root (at the zone of lateral root emergence) [Takahashi 2010]
Variants in Arabidopsis thaliana: CDEF1-deficient mutant (SALK-014093) that carries a T-DNA insertion in the coding region of CDEF1, shows no abnormal phenotypes, such as reduced fertility or reduced lateral root emergence [Takahashi 2010]
pH range in Arabidopsis thaliana: 7-9 [Takahashi 2010]
Thermal stability in Arabidopsis thaliana: activity is reduced to less than 10% of the maximum activity by heating for 10 min at 99°C [Takahashi 2010]
Cloning in Arabidopsis thaliana: transgenic Arabidopsis plants expressing GFP-CDEF1 fusion protein driven by the 35S promoter. CDEF1 expressed with a 6 x His tag at its C-terminus in suspension cultures of BY-2 tobacco cells [Takahashi 2010]
Purification in Arabidopsis thaliana: on Ni2+ affinity column [Takahashi 2010]
Names used in Arabidopsis thaliana: CDEF1 [Takahashi 2010]; cuticle destructing factor 1 [Takahashi 2010]; cutinase [Takahashi 2010]

Protein in Saccharomonospora viridis: Cut190 (W0TJ64) [Danso 2018, Miyakawa 2015, Numoto 2018]
Substrates and products in Saccharomonospora viridis: tributyrin + H2O -> butyric acid + 1,2-dibutyrylglycerol (about 85% of the activity with tricaproin, mutant S226P) [Miyakawa 2015]; tricaproin + H2O -> ? [Miyakawa 2015]
Metals and ions in Saccharomonospora viridis: Ca2+ (the binding of Ca2+ induces large conformational changes in three loops, accompanied by the formation of additional interactions. The binding of Ca2+ stabilizes a region that is flexible in the Ca2+-free state but also modifies the substrate-binding groove by stabilizing an open conformation that allows the substrate to bind easily) [Miyakawa 2015]; Ca2+ (three calcium ions bind to S226P/R228S/S176A. Ca2+ binding induces the pocket to open, enabling the substrate to access the pocket more easily. Molecular dynamics simulations suggest that a postreaction state in the engaged form presumably exists between the experimentally observed forms, indicating that the substrate would be cleaved in the engaged form and then requires the enzyme to change to the open form to release the product, a process that Ca2+ can greatly accelerate) [Numoto 2018]
Function in Saccharomonospora viridis: a search algorithm that allows the in silico identification of PET hydrolase gene candidates from genomes and metagenomes is developed. 504 novel possible enzyme candidates in the UniProtKB and nonredundant RefSeq databases and the metagenomic database available in the NCBI database are identified [Danso 2018]
Variants in Saccharomonospora viridis: S226P (mutant shows the highest activities toward tricaproin and tributyrin, the activity is greatly reduced toward tricaprylin) [Miyakawa 2015]; S226P/R228S (increase in PET degradation, improved activity and thermostability) [Numoto 2018]; S226P/R228S/S176A (inactive mutant enzyme) [Numoto 2018]
Thermal stability in Saccharomonospora viridis: 59 °C (melting temperature, mutant S226P) [Miyakawa 2015]; 73 °C (melting temperature, mutant S226P, presence of 100 mM Ca2+) [Miyakawa 2015]; 75 °C (melting temperature, mutant S226P, presence of 300 mM Ca2+) [Miyakawa 2015]
Stability in Saccharomonospora viridis: stability is regulated by Ca2+ binding. One Ca2+ binds to the enzyme, which induces large conformational changes in several loop regions to stabilize an open conformation [Numoto 2018]
Crystal structure in Saccharomonospora viridis: crystal structures of S226P mutant in the Ca2+-bound and free states at 1.75 and 1.45 A resolution, respectively. A Ca2+ ion is coordinated by four residues within loop regions (the Ca2+ site) and two water molecules in a tetragonal bipyramidal array. The binding of Ca2+ induces large conformational changes in three loops, accompanied by the formation of additional interactions. The binding of Ca2+ stabilizes a region that is flexible in the Ca2+-free state but also modifies the substrate-binding groove by stabilizing an open conformation that allows the substrate to bind easily [Miyakawa 2015]; hanging drop vapor diffusion method at 20°C, crystal structure of the inactive form of a Cut190 mutant, S226P/R228S/S176A, in complex with calcium ions and/or substrates [Numoto 2018]
Cloning in Saccharomonospora viridis: S226P/R228S/S176A with an N-terminal polyhistidine tag is overexpressed in Escherichia coli [Numoto 2018]
Names used in Saccharomonospora viridis: Cut190 [Danso 2018, Miyakawa 2015, Numoto 2018]; PET hydrolase [Danso 2018]

Protein in Venturia inaequalis: studied in [Koeller 1989, Chen 2013]
Natural substrates and products in Venturia inaequalis: cutin + H2O -> cutin monomers [Chen 2013]; cutinases are capable of catalyzing esterification and transesterification [Chen 2013]
Substrates and products in Venturia inaequalis: cutin + H2O -> ? [Koeller 1989]; p-nitrophenylbutanoate + H2O -> p-nitrophenol + butanoate [Koeller 1989]
Inhibitors (-) in Venturia inaequalis: diisopropyl fluorophosphate (102 nM, 90% inhibition) [Koeller 1989]
Function in Venturia inaequalis: evolution (cutinases are serine hydrolases that belong to the alpha/beta-hydrolase superfamily, which is divided into 2 eukaryotic and one prokaryotic subgroup, phylogenetic tree, overview. They possess a classical Ser-His-Asp catalytic triad, in which the catalytic serine is exposed to solvent. Because cutinases lack the hydrophobic lid that covers the active site serine in true lipases, the cutinase active site is large enough to accommodate the high-molecular-weight substrate cutin, and some of them can also hydrolyse high-molecular-weight synthetic polyesters) [Chen 2013]; malfunction (specific inhibition of the enzyme blocks infectivity in several pathogen/host systems) [Chen 2013]; the enzyme possesses a classical Ser-His-Asp catalytic triad, in which the catalytic serine is exposed to solvent [Chen 2013]; physiological function (role of cutinase in the infection of plants by fungi. Fungal spores landing on the plant cuticle respond to cutin monomers by expressing cutinase) [Chen 2013]
Localisation in Venturia inaequalis: extracellular [Chen 2013]
Source tissue in Venturia inaequalis: culture medium [Koeller 1989]
Post-translational modification in Venturia inaequalis: glycoprotein (contains 5.4% carbohydrate) [Koeller 1989]
Subunits in Venturia inaequalis: monomer (1 * 23000, SDS-PAGE) [Koeller 1989]
Molecular weight in Venturia inaequalis: 21700 Da (gel filtration) [Koeller 1989]; 23000 Da (1 * 23000, SDS-PAGE) [Koeller 1989]
pH optimum in Venturia inaequalis: 6 [Koeller 1989]

Protein in Pyricularia grisea: studied in [Skamnioti 2008]; CUT1 (P30272) (Cut1; gene cut1, the organism harbors five cutinases) [Chen 2013]
Natural substrates and products in Pyricularia grisea: cutin + H2O -> cutin monomers [Chen 2013]; cutinases are capable of catalyzing esterification and transesterification [Chen 2013]
Substrates and products in Pyricularia grisea: four cysteine residues pivotal to the formation of the two disulphide bridges and a highly conserved cut-1 motif (GYSQG) surrounding a cutinase active serine, but a less precise cut-2 motif, DxVCxG(ST)-(LIVMF)(3)-x(3)H, which carries the aspartate and histidine residues of the active site. Two exceptions: one cutinase gene is truncated at the 3' end immediately after the cut-1 motif owing to a gap in the genomic sequence, and one cutinase gene, which is truncated at the 3' end shortly before the cut-2 motif because of a repetitive sequence, making further prediction impossible [Skamnioti 2008]
Function in Pyricularia grisea: physiological function (the organism contains 17 cutinases. Preservation of a large number of diverse cutinases within the genome may provide the fungus with a great selective advantage to breach multiple, diverse grass cuticles, or may reflect its requirements to degrade different plant debris while overwintering as a soil saprotroph) [Skamnioti 2008]; evolution (cutinases are serine hydrolases that belong to the alpha/beta-hydrolase superfamily, which is divided into 2 eukaryotic and one prokaryotic subgroup, phylogenetic tree, overview. They possess a classical Ser-His-Asp catalytic triad, in which the catalytic serine is exposed to solvent. Because cutinases lack the hydrophobic lid that covers the active site serine in true lipases, the cutinase active site is large enough to accommodate the high-molecular-weight substrate cutin, and some of them can also hydrolyse high-molecular-weight synthetic polyesters) [Chen 2013]; malfunction (specific inhibition of the enzyme blocks infectivity in several pathogen/host systems) [Chen 2013]; the enzyme possesses a classical Ser-His-Asp catalytic triad, in which the catalytic serine is exposed to solvent [Chen 2013]; physiological function (role of cutinase in the infection of plants by fungi. Fungal spores landing on the plant cuticle respond to cutin monomers by expressing cutinase) [Chen 2013]
Expression in Pyricularia grisea: cutinase genes show four differential expression patterns, indicating regulatory sub- and neo-functionalization [Skamnioti 2008]
Localisation in Pyricularia grisea: extracellular [Chen 2013]
Subunits in Pyricularia grisea: x * 41200, calculated from sequence [Skamnioti 2008]
Molecular weight in Pyricularia grisea: 41200 Da (sequence analysis) [Skamnioti 2008]
Names used in Pyricularia grisea: cutinase [Skamnioti 2008]; Cut1 [Chen 2013]

Protein in Trichoderma reesei: TRIREDRAFT_60489 (G0RH85) [Roussel 2014, Duan 2015]
Substrates and products in Trichoderma reesei: cutin + H2O -> cutin monomers (apple cutin) [Roussel 2014]
Inhibitors (-) in Trichoderma reesei: butyl 4-nitrophenyl undecylphosphonate (in the absence of surfactant, the rate of cutinase inhibition is very low. The addition of beta-octylglucoside is required to trigger the inhibition of cutinase, which is completely inactivated after 60 min) [Roussel 2014]; E600 (in the absence of surfactant, no inhibition is observed with E600. The addition of beta-octylglucoside is required to trigger the inhibition of cutinase, which is completely inactivated after 12 min) [Roussel 2014]
Post-translational modification in Trichoderma reesei: proteolytic modification (cleavage of a propeptide) [Roussel 2014]
Molecular weight in Trichoderma reesei: 23748 Da (matrix-assisted laser desorption-ionization/time-of-flight mass spectrometry) [Roussel 2014]
pH optimum in Trichoderma reesei: 4 (the enzyme exhibits two local pH optima, one at pH 4.0 and the other one at pH 7.3) [Roussel 2014]; 7.3 (the enzyme exhibits two local pH optima, one at pH 4.0 and the other one at pH 7.3) [Roussel 2014]
pH range in Trichoderma reesei: 3-8 (active over a broad pH range) [Roussel 2014]
pH stability in Trichoderma reesei: 4-7 (over 80% of the initial activity is retained between pH 4.0 and pH 7.4 after 20 h at 50°C) [Roussel 2014]
Thermal stability in Trichoderma reesei: 50 °C (pH 5.0, 20 h, less than 20% loss of activity) [Roussel 2014]; 60 °C (pH 5.0, 1 h, less than 20% loss of activity) [Roussel 2014]
Crystal structure in Trichoderma reesei: sitting-drop vapor diffusion method, the structure of a cutinase in native and inhibitor-bound conformations is reported [Roussel 2014]; molecular dynamics simulations. The enzyme possesses a lid covering its active site and it is easier to open for the lid under an acidic pH condition. The binding of long-chain triglyceride is more stable at lower pH than higher pH [Duan 2015]
Renaturation in Trichoderma reesei: after unfolding cutinase at 80°C, cooling at 20°C restores the initial conformation [Roussel 2014]
Names used in Trichoderma reesei: TRIREDRAFT_60489 [Duan 2015]

Protein in Aspergillus fumigatus: studied in [Baker 2012]
Substrates and products in Aspergillus fumigatus: 4-nitrophenyl butyrate + H2O -> 4-nitrophenol + butyrate [Baker 2012]; the cutinase demonstrates enhanced poly(epsilon-caprolactone) hydrolysis at high temperatures and under all pH value. The cutinase shows activity on 4-nitrophenyl butyrate [Baker 2012]
KM in Aspergillus fumigatus: comparison of kinetics of cutinases from different organisms, overview [Baker 2012]; 0.00896 mM for 4-nitrophenyl butyrate (pH 7.5, 25°C) [Baker 2012]
kcat in Aspergillus fumigatus: 0.0845 s-1 for 4-nitrophenyl butyrate (pH 7.5, 25°C) [Baker 2012]
kcat/KM in Aspergillus fumigatus: 0.0093 mM-1 s-1 for 4-nitrophenyl butyrate (pH 7.5, 25°C) [Baker 2012]
Function in Aspergillus fumigatus: biophysical parameters of cutinase as a function of pH, overview [Baker 2012]
pH optimum in Aspergillus fumigatus: 7.5-8 (assay at) [Baker 2012]
pH range in Aspergillus fumigatus: 3-8 [Baker 2012]
Temperature optimum in Aspergillus fumigatus: 25 °C (assay at) [Baker 2012]
pH stability in Aspergillus fumigatus: the enzyme is unstable and functions poorly at high temperatures as well as at acidic pH conditions, biophysical parameters of cutinase as a function of pH, overview [Baker 2012]
Thermal stability in Aspergillus fumigatus: the enzyme is unstable and functions poorly at high temperatures as well as at acidic pH conditions, differential scanning calorimetry thermograms of cutinase, overview [Baker 2012]
Application in Aspergillus fumigatus: degradation (biotechnological applications of cutinases for synthetic polyester degradation) [Baker 2012]

Protein in Sclerotinia sclerotiorum: SS1G_07661 (A7EQQ8) (gene SsCut) [Zhang 2014]
Inhibitors (-) in Sclerotinia sclerotiorum: PMSF [Zhang 2014]
Function in Sclerotinia sclerotiorum: residues Ser117, Asp169, and His182 form the active site [Zhang 2014]; physiological function (the enzyme is an elicitor that triggers defense responses in plants, recombinant His-tagged enzyme causes cell death in Arabidopsis thaliana, Glycine max, Brassica napus, Oryza sativa, Zea mays, and Triticum aestivum, indicating that both dicot and monocot species are responsive to the elicitor. The elicitation of Nicotiana tabacum is effective in the induction of the activities of hydrogen peroxide, phenylalanine ammonia-lyase, peroxides, and polyphenol oxidase. Phenotypes, detailed overview) [Zhang 2014]
Variants in Sclerotinia sclerotiorum: S117A (site-directed mutagenesis, the mutation causes a 99% reduction in enzyme activity and also completely abolishes the elicitor activity of the protein) [Zhang 2014]; Y116A (site-directed mutagenesis, the mutation causes a 97% reduction in enzyme activity and also abolishes the elicitor activity of the protein) [Zhang 2014]
Subunits in Sclerotinia sclerotiorum: x * 20400, sequence calculation, x * 45000, recombinant His-tagged enzyme, SDS-PAGE [Zhang 2014]
Molecular weight in Sclerotinia sclerotiorum: 20400 Da (x * 20400, sequence calculation, x * 45000, recombinant His-tagged enzyme, SDS-PAGE) [Zhang 2014]; 45000 Da (x * 20400, sequence calculation, x * 45000, recombinant His-tagged enzyme, SDS-PAGE) [Zhang 2014]
pH optimum in Sclerotinia sclerotiorum: 7 (assay at) [Zhang 2014]
Temperature optimum in Sclerotinia sclerotiorum: 37 °C (assay at) [Zhang 2014]
pI in Sclerotinia sclerotiorum: 5.47 (sequence calculation) [Zhang 2014]
Cloning in Sclerotinia sclerotiorum: gene SsCut, DNA and amino acid sequence determination and analysis, phylogenetic analysis, recombinant expression of His-tagged wild-type and mutant enzymes in Escherichia coli strain BL21, expression in Nicotiana benthamiana leaves, quantitative real-time polymerase chain reaction analysis [Zhang 2014]
Purification in Sclerotinia sclerotiorum: recombinant His-tagged wild-type and mutant enzymes from Escherichia coli strain BL21 by nickel affinity and anion exchange chromatography and gel filtration [Zhang 2014]

Protein in Cryptococcus sp. (in: Fungi): CLE1 (Q874E9) (cutinase-like enzyme) [Chen 2013]
Natural substrates and products in Cryptococcus sp. (in: Fungi): cutin + H2O -> cutin monomers (cutinases perform their catalysis in two discrete steps, with a covalent intermediate that links the catalytic serine to the carbonyl group of the ester being hydrolyzed) [Chen 2013]; cutinases are capable of catalyzing esterification and transesterification [Chen 2013]
Substrates and products in Cryptococcus sp. (in: Fungi): 4-nitrophenyl palmitate + H2O -> 4-nitrophenol + palmitate [Chen 2013]; cutin + H2O -> cutin monomers [Chen 2013]
Function in Cryptococcus sp. (in: Fungi): evolution (cutinases are serine hydrolases that belong to the alpha/beta-hydrolase superfamily, which is divided into 2 eukaryotic and one prokaryotic subgroup, phylogenetic tree, overview. They possess a classical Ser-His-Asp catalytic triad, in which the catalytic serine is exposed to solvent. Because cutinases lack the hydrophobic lid that covers the active site serine in true lipases, the cutinase active site is large enough to accommodate the high-molecular-weight substrate cutin, and some of them can also hydrolyse high-molecular-weight synthetic polyesters) [Chen 2013]; the enzyme possesses a classical Ser-His-Asp catalytic triad, in which the catalytic serine is exposed to solvent, the catalytic triad, formed by S85, H180, and D165, and key residues in the oxyanion hole, T17 and Q86 [Chen 2013]
Localisation in Cryptococcus sp. (in: Fungi): extracellular [Chen 2013]
Variants in Cryptococcus sp. (in: Fungi): F52W (site-directed mutagenesis, the mutant shows increased activity with 4-nitrophenyl palmitate by 4.86fold and altered substrate specificity toward substrates with longer chain lengths) [Chen 2013]; L181F (site-directed mutagenesis, the mutant shows increased activity with 4-nitrophenyl palmitate by 4.86fold and altered substrate specificity toward substrates with longer chain lengths) [Chen 2013]
Crystal structure in Cryptococcus sp. (in: Fungi): PDB ID 2CZQ, X-ray diffraction structure determination at 1.05 A resolution [Chen 2013]
Names used in Cryptococcus sp. (in: Fungi): CLE [Chen 2013]; cutinase-like enzyme [Chen 2013]

Protein in Ascochyta rabiei: studied in [Tenhaken 1997]
Natural substrates and products in Ascochyta rabiei: induced by cutin [Tenhaken 1997]
Substrates and products in Ascochyta rabiei: 4-nitrophenyl acetate + H2O -> 4-nitrophenol + acetate [Tenhaken 1997]; cutin + H2O -> ? [Tenhaken 1997]; p-nitrophenyl acetate + H2O -> p-nitrophenol + acetate [Tenhaken 1997]; p-nitrophenylbutanoate + H2O -> p-nitrophenol + butanoate [Tenhaken 1997]
Inhibitors (-) in Ascochyta rabiei: 2,3,5-trichloropyridine-6-(O-methyl-O-n-butyl)-phosphate ester (i.e. MAT 9564) [Tenhaken 1997]
KM in Ascochyta rabiei: 0.35 mM for p-nitrophenylbutanoate [Tenhaken 1997]; 0.9 mM for 4-nitrophenyl acetate [Tenhaken 1997]
Subunits in Ascochyta rabiei: x * 22000, SDS-PAGE [Tenhaken 1997]
Molecular weight in Ascochyta rabiei: 22000 Da (x * 22000, SDS-PAGE) [Tenhaken 1997]
pH optimum in Ascochyta rabiei: 8 (hydrolysis of cutin or p-nitrophenylbutyrate) [Tenhaken 1997]

Protein in Streptomyces acidiscabies: studied in [Chen 2013]
Natural substrates and products in Streptomyces acidiscabies: cutin + H2O -> cutin monomers [Chen 2013]; cutinases are capable of catalyzing esterification and transesterification. The cuticle layer of a cotton fiber has a complicated composition that includes cutin, wax, pectin and protein, and both the wax and cutin can be hydrolysed by the cutinase. The cutinase can modify the surface of synthetic fibers, like polyesters, polyamides, acrylics, and cellulose acetate, and improve their wettability and dyeability [Chen 2013]
Substrates and products in Streptomyces acidiscabies: 4-nitrophenyl acetate + H2O -> 4-nitrophenol + acetate [Chen 2013]; 4-nitrophenyl butyrate + H2O -> 4-nitrophenol + butyrate [Chen 2013]; the optimum ratio of butyrate, acetate, and lactate is 4:1:3 [Chen 2013]
Function in Streptomyces acidiscabies: evolution (cutinases are serine hydrolases that belong to the alpha/beta-hydrolase superfamily, which is divided into 2 eukaryotic and one prokaryotic subgroup, phylogenetic tree, overview. They possess a classical Ser-His-Asp catalytic triad, in which the catalytic serine is exposed to solvent. Because cutinases lack the hydrophobic lid that covers the active site serine in true lipases, the cutinase active site is large enough to accommodate the high-molecular-weight substrate cutin, and some of them can also hydrolyse high-molecular-weight synthetic polyesters) [Chen 2013]; the enzyme possesses a classical Ser-His-Asp catalytic triad, in which the catalytic serine is exposed to solvent [Chen 2013]
Expression in Streptomyces acidiscabies: up-regulated (increased enzyme production in wild-type strain by induction with cutin, cutin hydrolysis monomers, and some lipids, e.g. apple cutin) [Chen 2013]
Localisation in Streptomyces acidiscabies: extracellular [Chen 2013]
Application in Streptomyces acidiscabies: cutinase combined with alkaline pectinase or xylanase, can improve the degradation of cotton seed coat during the cotton fabric bioscouring process. The cutinase can modify the surface of synthetic fibers, like polyesters, polyamides, acrylics, and cellulose acetate, and improve their wettability and dyeability [Chen 2013]

Protein in Saccharomyces cerevisiae: studied in [Lienqueo 2008]
Specific activity in Saccharomyces cerevisiae: 40 µmol/min/mg (cutinase-tryptophan,proline4, after 72 h of Saccharomyces cerevisae cultivation) [Lienqueo 2008]; 200 µmol/min/mg (cutinase-tryptophan,proline2, after 72 h of Saccharomyces cerevisae cultivation) [Lienqueo 2008]; 350 µmol/min/mg (wild type, after 72 h of Saccharomyces cerevisae cultivation) [Lienqueo 2008]
Localisation in Saccharomyces cerevisiae: extracellular [Lienqueo 2008]
Variants in Saccharomyces cerevisiae: cutinase-tryptophan,proline2 (tryptophan tag, cutinase with varying length tryptophan tag (WP)2) [Lienqueo 2008]; cutinase-tryptophan,proline4 (tryptophan tag, cutinase with varying length tryptophan tag (WP)4) [Lienqueo 2008]
Purification in Saccharomyces cerevisiae: purification includes cationic Expanded Bed Adsorption (EBA) followed by hydrophobic interaction chromatography (HIC) [Lienqueo 2008]
Names used in Saccharomyces cerevisiae: cutinase [Lienqueo 2008]
Organism in Saccharomyces cerevisiae: expression in [Calado 2002]

Protein in Fusarium oxysporum f. sp. lycopersici: lip1 (A6N6J6) [Rocha 2008]
Substrates and products in Fusarium oxysporum f. sp. lycopersici: 4-nitrophenyl butyrate + H2O -> 4-nitrophenol + butyrate [Rocha 2008]
Expression in Fusarium oxysporum f. sp. lycopersici: down-regulated (mutants carrying a DELTActf1 loss-of-function allele grown on inducing substrates fail to activate extracellular cutinolytic activity and expression of the cut1 gene, encoding a putative cutinase) [Rocha 2008]; up-regulated (the zinc finger transcription factor Ctf1 from Fusarium oxysporum mediates efficient transcriptional activation of cut1 and lip1 on fatty acid substrates, but not on glucose. The Ctf1 transcription factor, a functional orthologue of CTF1alpha, controls expression of cutinase genes and virulence. Strains harbouring a ctf1C allele in which the ctf1 coding region is fused to the strong constitutive Aspergillus nidulans gpdA promoter show increased induction of cutinase activity and gene expression. Higher levels of cut1 transcript in mycelia of the wild-type grown on apple cutin than in those grown on glucose. Activation of cut1 by apple cutin is even more pronounced in the ctf1C strain than in the wild-type. Low expression of cut1 in roots 10 days after inoculation of tomato plants) [Rocha 2008]
Source tissue in Fusarium oxysporum f. sp. lycopersici: microconidium [Rocha 2008]; mycelium [Rocha 2008]
Molecular weight in Fusarium oxysporum f. sp. lycopersici: 21700 Da (calculated from sequence) [Rocha 2008]
pI in Fusarium oxysporum f. sp. lycopersici: 8.1 (calculated from sequence) [Rocha 2008]
Cloning in Fusarium oxysporum f. sp. lycopersici: amplified DNA fragments cloned into the pGEM-T vector, cut1 isolated from a lambdaEMBL3 genomic library [Rocha 2008]
Names used in Fusarium oxysporum f. sp. lycopersici: cutinase [Rocha 2008]

References:
[Tenhaken 1997] Tenhaken, R.; Arnemann, M.; Koehler, G.; Barz, W. Characterization and cloning of cutinase from Ascochyta rabiei (1997), Z. Naturforsch. C, 52, 197-208.
[Koeller 1989] Koeller, W.; Parker, D.M. Purification and characterization of cutinase from Venturia inaequalis (1989), Phytopathology, 79, 278-283.
[Soliday 1976] Soliday, C.L.; Kolattukudy, P.E. Isolation and characterization of a cutinase from Fusarium roseum culmorum and its immunological comparison with cutinase from F. solani pisi (1976), Arch. Biochem. Biophys., 176, 334-343.
[Calado 2002] Calado, C.R.C.; Taipa, M.A.; Cabral, J.M.S.; Fonseca, L.P. Optimisation of culture conditions and characterisation of cutinase produced by recombinant Saccharomyces cerevisiae (2002), Enzyme Microb. Technol., 31, 161-170.
[Lienqueo 2008] Lienqueo, M.E.; Salazar, O.; Calado, C.R.; Fonseca, L.P.; Cabral, J.M. Influence of tryptophan tags on the purification of cutinase, secreted by a recombinant Saccharomyces cerevisiae, using cationic expanded bed adsorption and hydrophobic interaction chromatography (2008), Biotechnol. Lett., 30, 1353-1358.
[Rocha 2008] Rocha, A.L.; Di Pietro, A.; Ruiz-Roldan, C.; Roncero, M.I. Ctf1, a transcriptional activator of cutinase and lipase genes in Fusarium oxysporum is dispensable for virulence (2008), Mol. Plant Pathol., 9, 293-304.
[Skamnioti 2008] Skamnioti, P.; Furlong, R.; Gurr, S. Evolutionary history of the ancient cutinase family in five filamentous Ascomycetes reveals differential gene duplications and losses and in Magnaporthe grisea shows evidence of sub- and neo-functionalization (2008), New Phytol., 180, 711-721.
[Takahashi 2010] Takahashi, K.; Shimada, T.; Kondo, M.; Tamai, A.; Mori, M.; Nishimura, M.; Hara-Nishimura, I. Ectopic expression of an esterase, which is a candidate for the unidentified plant cutinase, causes cuticular defects in Arabidopsis thaliana (2010), Plant Cell Physiol., 51, 123-131.
[Baker 2012] Baker, P.; Poultney, C.; Liu, Z.; Gross, R.; Montclare, J. Identification and comparison of cutinases for synthetic polyester degradation (2012), Appl. Microbiol. Biotechnol., 93, 229-240.
[Chen 2013] Chen, S.; Su, L.; Chen, J.; Wu, J. Cutinase: characteristics, preparation, and application (2013), Biotechnol. Adv., 31, 1754-1767.
[Zhang 2014] Zhang, H.; Wu, Q.; Cao, S.; Zhao, T.; Chen, L.; Zhuang, P.; Zhou, X.; Gao, Z. A novel protein elicitor (SsCut) from Sclerotinia sclerotiorum induces multiple defense responses in plants (2014), Plant Mol. Biol., 86, 495-511.
[Roussel 2014] Roussel, A.; Amara, S.; Nyyssölä, A.; Mateos-Diaz, E.; Blangy, S.; Kontkanen, H.; Westerholm-Parvinen, A.; Carrière, F.; Cambillau, C. A cutinase from Trichoderma reesei with a lid-covered active site and kinetic properties of true lipases (2014), J. Mol. Biol., 426, 3757-3772 .
[Danso 2018] Danso, D.; Schmeisser, C.; Chow, J.; Zimmermann, W.; Wei, R.; Leggewie, C.; Li, X.; Hazen, T.; Streit, W.R. New insights into the function and global distribution of polyethylene terephthalate (PET)-degrading bacteria and enzymes in marine and terrestrial metagenomes (2018), Appl. Environ. Microbiol., 84, e02773-17 .
[Miyakawa 2015] Miyakawa, T.; Mizushima, H.; Ohtsuka, J.; Oda, M.; Kawai, F.; Tanokura, M. Structural basis for the Ca2+-enhanced thermostability and activity of PET-degrading cutinase-like enzyme from Saccharomonospora viridis AHK190 (2015), Appl. Microbiol. Biotechnol., 99, 4297-4307 .
[Numoto 2018] Numoto, N.; Kamiya, N.; Bekker, G.J.; Yamagami, Y.; Inaba, S.; Ishii, K.; Uchiyama, S.; Kawai, F.; Ito, N.; Oda, M. Structural dynamics of the PET-degrading cutinase-like enzyme from Saccharomonospora viridis AHK190 in substrate-bound states elucidates the Ca2+-driven catalytic cycle (2018), Biochemistry, 57, 5289-5300 .
[Duan 2015] Duan, M.L.; Liu, L.; Du, J.; Yao, X.J. pH effects on the structural dynamics of cutinase from Trichoderma reesei insights from molecular dynamics simulations (2015), Mol. Biosyst., 11, 3149-3155 .
[Yang 2018] Yang, S.; Liu, M.; Long, L.; Zhang, R.; Ding, S. Characterization of a cutinase from Myceliophthora thermophila and its application in polyester hydrolysis and deinking process (2018), Process Biochem., 66, 106-112 .